Organism: Mus musculus
Source: MouseCyc (gene list; steps from MetaCyc)

Reaction steps:
1. D-glucopyranose 6-phosphate <=> α-D-glucopyranose 1-phosphate (EC 5.4.2.2)
2. α-D-glucopyranose 1-phosphate + UTP + H+ <=> UDP-α-D-glucose + diphosphate (EC 2.7.7.64, 2.7.7.9)
3. H2O + diphosphate => H+ + 2 phosphate (EC 3.6.1.1; location: periplasm (sensu Gram-negative Bacteria), cytosol)
4. UDP-α-D-glucose <=> UDP-α-D-galactose (EC 5.1.3.2)
   follows step 2

Genes (6): Ugp2, Pgm1, Pgm2l1, Pgm2, Pgm3, Pgm5

This is the pathway UDP-glucose conversion

Identifier: P61-PWY
Pathway class: Sugar Nucleotide Biosynthesis; Sugars Degradation
Expected taxonomic range: Eukaryota; Bacteria; Archaea
Evidence in the reference record: computational
